# GRAP2+LAT+LCP2+VAV1
Organism: Homo sapiens
Identifier: complex of O43561_O75791_P15498_Q13094

Regulation collected from pathway and interaction resources:
Signalling regulators without a cited paper, each activates GRAP2+LAT+LCP2+VAV1: FYN, LCK, ZAP70 [KEGG-MEDICUS]